Ortholog: erythromycin esterase
KEGG ortholog K06880
Symbol: ereA_B
EC: 3.1.1.-

## Functional classification
  KEGG Orthology (KO) > Brite Hierarchies > Protein families: signaling and cellular processes > Antimicrobial resistance genes
  Antimicrobial resistance genes > Gene variants > Macrolide resistance genes > Others

## Cross-references
  COG: COG2312
